UDP-N-acetyl-alpha-D-glucosamine biosynthesis in Candida albicans (Yeast)

Class: Nucleotide-sugar biosynthesis

Sub-pathway: N-acetyl-alpha-D-glucosamine 1-phosphate from alpha-D-glucosamine 6-phosphate (route I)
Step 1 of 2: Glucosamine 6-phosphate N-acetyltransferase, gene GNA1, UniProt O93806, EC 2.3.1.4
  D-glucosamine 6-phosphate + acetyl-CoA = N-acetyl-D-glucosamine 6-phosphate + CoA + H(+) [RHEA:10292]
Step 2 of 2: Phosphoacetylglucosamine mutase, gene AGM1, UniProt Q9P4V2, EC 5.4.2.3
  N-acetyl-alpha-D-glucosamine 1-phosphate = N-acetyl-D-glucosamine 6-phosphate [RHEA:23804] PMID:11004509
  Cofactors: Mg(2+)
  Function: Catalyzes the conversion of GlcNAc-6-P into GlcNAc-1-P during the synthesis of uridine diphosphate/UDP-GlcNAc, which is a biosynthetic precursor of chitin and also supplies the amino sugars for N-linked oligosaccharides of glycoproteins.
  Evidence for the pathway: curator inference (PMID:11004509)

Sub-pathway: UDP-N-acetyl-alpha-D-glucosamine from N-acetyl-alpha-D-glucosamine 1-phosphate
Step 1 of 1: UDP-N-acetylglucosamine pyrophosphorylase, gene UAP1, UniProt O74933, EC 2.7.7.23
  N-acetyl-alpha-D-glucosamine 1-phosphate + UTP + H(+) = UDP-N-acetyl-alpha-D-glucosamine + diphosphate [RHEA:13509]
  Location: Cytoplasm
